Sodium-dependent serotonin transporter (gene SLC6A4, UniProt Q9XT49, BMDBP02218)

Organism: Bos taurus
Type: enzyme
General function: Involved in serotonin:sodium symporter activity
Specific function: Serotonin transporter whose primary function in the central nervous system involves the regulation of serotonergic signaling via transport of serotonin molecules from the synaptic cleft back into the pre-synaptic terminal for re-utilization. Plays a key role in mediating regulation of the availability of serotonin to other receptors of serotonergic systems. Terminates the action of serotonin and recycles it in a sodium-dependent manner.

Associated metabolites:
Serotonin